Lanabecestat (USAN/INN)
KEGG drug D10946

[Properties]
- Formula: C26H28N4O
- Exact mass: 412.2263
- Mol weight: 412.53

[Efficacy]
- Dementia therapeutic agent, beta-Secretase inhibitor

[Targets]
- BACE1

[Pathways of the targets]
- Alzheimer disease (hsa05010)

[Classification]
- Target-based classification of drugs > Peptidases and inhibitors > Aspartic peptidases > Pepsin family > BACE1

[Comment]
- Treatment of Alzheimer's disease
- Chemical structure group: DG02834

[Cross-references]
- CAS: 1383982-64-6
- PubChem: 342581799
